Pathway figure: Effect of PLCB1/CaM signaling pathway mediated by AT1R on the occurrence and development of hepatocellular carcinoma
Paper: Effect of PLC-β1/CaM signaling pathway mediated by AT1R on the occurrence and development of hepatocellular carcinoma. Zhou-wei Xu, et al. Cancer Cell Int. 2021;21:587. PMC8561349, F1
Possible Mus musculus genes, matched automatically to the figure's text: Egfr, Ace, hs, oh

Caption: Schematic diagram of Ang II exerting different biological functions through corresponding receptors
